RHEA:63928: an N-acylsphing-4-enine + 2 Fe(II)-[cytochrome b5] + O2 + 2 H(+) = an N-acyl-sphinga-4E,14Z-dienine + 2 Fe(III)-[cytochrome b5] + 2 H2O

Left side:
- an N-acylsphing-4-enine [N-acylsphingosine]: CHEBI:52639; formula C19H36NO3R, charge 0; SMILES [1*]C(=O)N[C@@H](CO)[C@H](O)/C=C/CCCCCCCCCCCCC
- O2 [dioxygen]: CHEBI:15379; formula O2, charge 0; SMILES O=O
- 2 x Fe(II)-[cytochrome b5]: GENERIC:10438; reactive part Fe(2+) (CHEBI:29033)
- 2 x H(+) [hydron]: CHEBI:15378; formula H, charge 1; SMILES [H+]
Right side:
- an N-acyl-sphinga-4E,14Z-dienine [N-acyl-(4E,14Z)-sphingadienine]: CHEBI:139573; formula C19H34NO3R, charge 0; SMILES *C(=O)N[C@@H](CO)[C@H](O)/C=C/CCCCCCCC/C=C\CCC
- 2 x Fe(III)-[cytochrome b5]: GENERIC:10439; reactive part Fe(3+) (CHEBI:29034)
- 2 x H2O [water]: CHEBI:15377; formula H2O, charge 0; SMILES O
Reaction SMILES (left to right): [1*]C(=O)N[C@@H](CO)[C@H](O)/C=C/CCCCCCCCCCCCC.[Fe+2].[Fe+2].O=O.[H+].[H+]>>*C(=O)N[C@@H](CO)[C@H](O)/C=C/CCCCCCCC/C=C\CCC.[Fe+3].[Fe+3].[H]O[H].[H]O[H]
Status: approved, chemically balanced.
General form of 1 reaction(s):
- N-(hexanoyl)sphing-4-enine + 2 Fe(II)-[cytochrome b5] + O2 + 2 H(+) = N-hexanoyl-sphinga-4E,14Z-dienine + 2 Fe(III)-[cytochrome b5] + 2 H2O (RHEA:63940)

Enzymes curated in Swiss-Prot (4 proteins, 4 organisms):
- Homo sapiens (Human): FADS3, Fatty acid desaturase 3 (Q9Y5Q0; physiological direction left-to-right; experimental; PMID:31862735, PMID:31916624, PMID:37209771)
- Bos taurus (Bovine): FADS3, Fatty acid desaturase 3 (A4IFP3; physiological direction left-to-right; by similarity)
- Mus musculus (Mouse): Fads3, Fatty acid desaturase 3 (Q9JJE7; physiological direction left-to-right; by similarity)
- Rattus norvegicus (Rat): Fads3, Fatty acid desaturase 3 (Q8K1P9; physiological direction left-to-right; by similarity)

Literature: PMID:31916624, PMID:31862735, PMID:37209771
